MNXR163672: reaction in the MetaNetX namespace

Reaction: H(+) + 12,13-epoxy-(9Z,11E,15Z)-octadecatrienoate + H2O = 9-Hydroxy-12-oxo-10(E),15(Z)-octadecadienoic acid
Mass and charge balanced.

The same reaction in each source database:
- KEGG R12140: (9Z,15Z)-(13S)-12,13-Epoxyoctadeca-9,11,15-trienoic acid + H2O <=> 9-Hydroxy-12-oxo-10(E),15(Z)-octadecadienoic acid
